Corticosterone
Gallus gallus, Comparative Toxicogenomics Database, MeSH D003345

Corticosterone results in increased expression of mRNA:
- LYZ, OVAL (PMID 21715713)
